Pathway figure: Activation pathway of the NLRP3 inflammasome by Angiotensin II and calcium phosphate crystals
Paper: Implications of immune-inflammatory responses in smooth muscle dysfunction and disease. Fumitake Usui-Kawanishi, et al. J Smooth Muscle Res. 2019;55:81-107. PMC6997890, F1
Text mining of the figure suggests these Homo sapiens genes: AR, NLRP3, PYCARD, IL1A, IL1B

Caption: The activation pathway of the NLRP3 inflammasome by Angiotensin II and calcium phosphate crystals.
